Class: protein

Ligands:
Approved drug: polatuzumab vedotin (antibody, binding, selective; human)

Target: CD79B
Family: CD molecules
Genes: human CD79B; mouse Cd79b; rat Cd79b